Type: synthetic organic

Targets:
- GPR12 [GPR12] (antagonist, inverse agonist; pIC50 4.9; human; PMID 25442311)
- GPR3 [GPR3] (allosteric modulator, negative, selective; pIC50 7.3; human; PMID 25442311)
- GPR6 [GPR6] (antagonist, inverse agonist; pIC50 5.1; human; PMID 25442311)

Ligand: AF64394